COX19 (Homo sapiens): relations recorded in Comparative Toxicogenomics Database
This database curates links between chemicals and genes. Its gene-to-gene pairs are inferred by rule, often only because both genes are linked to the same chemical, so the cited papers may not show a direct effect.

COX19 has its expression controlled by NOG [PMID 27188386].
COX19 is affected by 2-methylcholine [PMID 21179406]; Copper [PMID 20971185]; N(alpha)-methyl-L-tryptophan [PMID 31054353]; Resveratrol [PMID 23557933]; T-2 toxin [PMID 31863870]; avobenzone [PMID 31016361]; benzo[a]pyrene [PMID 27901495]; benzo[a]pyrene diol epoxide I [PMID 19150397]; butan-1-ol [PMID 29432896]; butanal [PMID 26079696]; dorsomorphin [PMID 27188386]; ethyl methanesulfonate [PMID 23649840]; methyl methanesulfonate [PMID 23649840]; methylmercury chloride [PMID 28001369]; perfluorononanoic acid [PMID 32588087]; quercetin [PMID 21632981]; rotenone [PMID 29955902]; sodium dodecyl sulfate [PMID 31734321]; tunicamycin [PMID 29453283]; urethane [PMID 28818685]; valproic acid [PMID 23179753, 26272509, 27188386, 28001369]; vorinostat [PMID 27188386].